L-histidine biosynthesis in Thermotoga maritima (strain ATCC 43589 / DSM 3109 / JCM 10099 / NBRC 100826 / MSB8)

Class: Amino-acid biosynthesis

Sub-pathway: L-histidine from 5-phospho-alpha-D-ribose 1-diphosphate
Step 1 of 9: ATP phosphoribosyltransferase, gene hisG (TM_1042), UniProt Q9X0D2, EC 2.4.2.17
  1-(5-phospho-beta-D-ribosyl)-ATP + diphosphate = 5-phospho-alpha-D-ribose 1-diphosphate + ATP [RHEA:18473]
  Location: Cytoplasm
Step 1 of 9: ATP phosphoribosyltransferase regulatory subunit, gene hisZ (TM_1043), UniProt Q9X0D3
  Location: Cytoplasm
  Function: Required for the first step of histidine biosynthesis. May allow the feedback regulation of ATP phosphoribosyltransferase activity by histidine (By similarity).
Step 2 of 9: Histidine biosynthesis bifunctional protein HisIE, gene hisI (TM_1035), UniProt Q9X0C5, EC 3.5.4.19, 3.6.1.31
  1-(5-phospho-beta-D-ribosyl)-ATP + H2O = 1-(5-phospho-beta-D-ribosyl)-5'-AMP + diphosphate + H(+) [RHEA:22828]
  1-(5-phospho-beta-D-ribosyl)-5'-AMP + H2O = 1-(5-phospho-beta-D-ribosyl)-5-[(5-phospho-beta-D-ribosylamino)methylideneamino]imidazole-4-carboxamide [RHEA:20049]
  Location: Cytoplasm
Step 3 of 9: Histidine biosynthesis bifunctional protein HisIE, gene hisI (TM_1035), UniProt Q9X0C5, EC 3.5.4.19, 3.6.1.31
  1-(5-phospho-beta-D-ribosyl)-ATP + H2O = 1-(5-phospho-beta-D-ribosyl)-5'-AMP + diphosphate + H(+) [RHEA:22828]
  1-(5-phospho-beta-D-ribosyl)-5'-AMP + H2O = 1-(5-phospho-beta-D-ribosyl)-5-[(5-phospho-beta-D-ribosylamino)methylideneamino]imidazole-4-carboxamide [RHEA:20049]
  Location: Cytoplasm
Step 4 of 9: 1-(5-phosphoribosyl)-5-[(5-phosphoribosylamino)methylideneamino] imidazole-4-carboxamide isomerase, gene hisA (TM_1037), UniProt Q9X0C7, EC 5.3.1.16
  1-(5-phospho-beta-D-ribosyl)-5-[(5-phospho-beta-D-ribosylamino)methylideneamino]imidazole-4-carboxamide = 5-[(5-phospho-1-deoxy-D-ribulos-1-ylimino)methylamino]-1-(5-phospho-beta-D-ribosyl)imidazole-4-carboxamide [RHEA:15469]
  Location: Cytoplasm
Step 5 of 9: Imidazole glycerol phosphate synthase subunit HisF, gene hisF (TM_1036), UniProt Q9X0C6, EC 4.3.2.10
  5-[(5-phospho-1-deoxy-D-ribulos-1-ylimino)methylamino]-1-(5-phospho-beta-D-ribosyl)imidazole-4-carboxamide + L-glutamine = D-erythro-1-(imidazol-4-yl)glycerol 3-phosphate + 5-amino-1-(5-phospho-beta-D-ribosyl)imidazole-4-carboxamide + L-glutamate + H(+) [RHEA:24793]
  Location: Cytoplasm
Step 5 of 9: Imidazole glycerol phosphate synthase subunit HisH, gene hisH (TM_1038), UniProt Q9X0C8, EC 4.3.2.10, 3.5.1.2
  5-[(5-phospho-1-deoxy-D-ribulos-1-ylimino)methylamino]-1-(5-phospho-beta-D-ribosyl)imidazole-4-carboxamide + L-glutamine = D-erythro-1-(imidazol-4-yl)glycerol 3-phosphate + 5-amino-1-(5-phospho-beta-D-ribosyl)imidazole-4-carboxamide + L-glutamate + H(+) [RHEA:24793]
  L-glutamine + H2O = L-glutamate + NH4(+) [RHEA:15889]
  Regulation: Activated by the binding of either IGP or PRFAR to the active site of HisF.
  Location: Cytoplasm
Step 6 of 9: Imidazoleglycerol-phosphate dehydratase, gene hisB (TM_1039), UniProt Q9X0C9, EC 4.2.1.19
  D-erythro-1-(imidazol-4-yl)glycerol 3-phosphate = 3-(imidazol-4-yl)-2-oxopropyl phosphate + H2O [RHEA:11040]
  Location: Cytoplasm
  Evidence for the pathway: by sequence model
Step 7 of 9: Histidinol-phosphate aminotransferase, gene hisC (TM_1040), UniProt Q9X0D0, EC 2.6.1.9
  L-histidinol phosphate + 2-oxoglutarate = 3-(imidazol-4-yl)-2-oxopropyl phosphate + L-glutamate [RHEA:23744]
  Cofactors: pyridoxal 5'-phosphate
  Evidence for the pathway: by sequence model
Step 8 of 9: Probable histidinol-phosphatase, gene hisK (TM_0804), UniProt Q9WZR1, EC 3.1.3.15
  L-histidinol phosphate + H2O = L-histidinol + phosphate [RHEA:14465]
Step 9 of 9: Histidinol dehydrogenase, gene hisD (TM_1041), UniProt Q9X0D1, EC 1.1.1.23
  L-histidinol + 2 NAD(+) + H2O = L-histidine + 2 NADH + 3 H(+) [RHEA:20641]
  Cofactors: Zn(2+)
  Function: Catalyzes the sequential NAD-dependent oxidations of L-histidinol to L-histidinaldehyde and then to L-histidine.
  Evidence for the pathway: by sequence model
